YNCD0021C (SGD:S000006546)
GO-CAM causal activity model. Organism: Saccharomyces cerevisiae S288C.

Annotated activities:
- YNCD0021C acts in translational elongation [PMID 9023104]
- YNCD0021C has triplet codon-amino acid adaptor activity [PMID 9023104]
Other statements:
- YNCD0021C (located in cytosol) [PMID 9023104]